Operon: fadN to fadE operon
Species: Bacillus subtilis 168
Database: SubtiWiki

Genes in order:
1. fadN (BSU_32840): 3-hydroxyacyl-CoA dehydrogenase (acetoacetyl-CoA)
2. fadA (BSU_32830): acetyl-CoA C-acyltransferase
3. fadE (BSU_32820): acyl-CoA dehydrogenase

Repressed by: ccpA, fadR
Activated by: sdpR
Sigma factor: sigA
